A compound

Properties
  Formula: C8H9ClO
  Exact mass: 156.0342
  Mol weight: 156.61

This compound is 4-Chloro-3,5-dimethylphenol.
KEGG compound C14715
Also called: Chloroxylenol

Comment
  Same as: D03473

Cross-references
  CAS: 88-04-0
  PubChem: 17395714
  NIKKAJI: J4.285D
